Organism: Homo sapiens

Regulation collected from pathway and interaction resources:
1. MAP3K3 (Mitogen-activated protein kinase kinase kinase 3) acts on [this gene product] [PhosphoPoint, SPIKE; PMID 14743216, 17145710]
2. ATR (Serine/threonine-protein kinase ATR) activates [this gene product] [PhosphoSite, SIGNOR, iPTMnet; PMID 21779472]
3. PRKDC (DNA-dependent protein kinase catalytic subunit) activates [this gene product] [PhosphoSite, SIGNOR, iPTMnet; PMID 21779472]
4. Signalling regulators without a cited paper, each inhibits [this gene product]: CFTR [Wang]
5. FOXP3 (Forkhead box protein P3) regulates transcription of [this gene product] [HTRIdb; PMID 20554955]
6. hsa-miR-494-3p targets the mRNA of [this gene product] [miRTarBase; PMID 23913442]
7. Phosphorylation at Ser118 by PRKDC [PhosphoSite, SIGNOR; PMID 21779472]; ATR [PhosphoSite, SIGNOR; PMID 21779472]
8. Phosphorylation at Ser120 by PRKDC [PhosphoSite, SIGNOR; PMID 21779472]; ATR [PhosphoSite, SIGNOR; PMID 21779472]
9. Binding partners, no direction known: BRD1 [HINT, HuRI, IntAct; PMID 33961781, 32296183]; CAPZB [HINT, SPIKE; PMID 17353931, 35271311, 17145710]; CSNK1D [HINT, IntAct, SPIKE; PMID 17353931, 32707033, 33961781, 17145710]; CSNK1E [HINT, IntAct, Lit-BM-17, SPIKE; PMID 17353931, 26496610, 32707033, 33961781, 35271311, 21900206, 23455922, 17145710]; EZR [HINT, SPIKE; PMID 17353931, 19555689, 17145710]; GTF2E2 [InnateDB, Lit-BM-17; PMID 21988832]; IMP3 [HINT, HuRI, IntAct; PMID 33961781, 32296183]; MAGEE1 [HINT, HuRI, IntAct; PMID 33961781, 32296183]; MOB4 [HINT, SPIKE; PMID 17353931, 33961781, 17145710]; NFKBIB [CancerCellMap, HINT, HPRD, IntAct, NetPath, SPIKE, Wang; PMID 14743216, 33961781, 17145710]; RASAL2 [HINT, HuRI, SPIKE; PMID 17353931, 33961781, 17145710]; SCRIB [DOMINO, HINT, IntAct, Lit-BM-17, SPIKE; PMID 19555689, 29144123, 30126976, 31317644, 33961781]; SCRIB [DOMINO, HINT, IntAct, Lit-BM-17, SPIKE; PMID 19555689, 29144123, 30126976, 31317644, 33961781]

Intercellular roles and location: intracellular, plasma membrane
NetPath pathways: Tumor necrosis factor (TNF) alpha

Target: MCC
Identifier: P23508
Protein name: Colorectal mutant cancer protein